MNXR196394: reaction in the MetaNetX namespace

Reaction: UMP (MNXM1104823) + phosphate (MNXM9) = Uracil (MNXM1368457) + alpha-D-ribose 1,5-bisphosphate (MNXM740983)
Mass and charge balanced.
Compounds:
- UMP (MNXM1104823; chebi:57865), C9H11N2O9P, charge -2, SMILES O=C1C=CN([C@@H]2O[C@H](COP(=O)([O-])[O-])[C@@H](O)[C@H]2O)C(=O)N1
- phosphate (MNXM9; chebi:43474), HO4P, charge -2, SMILES [H]OP(=O)([O-])[O-]
- Uracil (MNXM1368457; seedM:cpd00092), C4H4N2O2, charge 0, SMILES O=C1CC=NC(=O)N1
- alpha-D-ribose 1,5-bisphosphate (MNXM740983; chebi:68688), C5H8O11P2, charge -4, SMILES O=P([O-])([O-])OC[C@H]1O[C@H](OP(=O)([O-])[O-])[C@H](O)[C@@H]1O

The same reaction in each source database:
- ModelSEED rxn44204: Phosphate + UMP = Uracil + Ribose 1,5-bisphosphate
